Regulator: RAGAC
Type: complex
Organism: Homo sapiens
Identifier: SIGNOR-C113
Members: RRAGA, RRAGC

Targets:
- RAGAC (complex) up-regulates the activity of MTOR by relocalization; target in mTORC1. PMID 20381137
- RAGAC (complex) up-regulates the activity of mTORC1 (complex) by relocalization. PMID 20381137